HCV life cycle and points of intervention
Understanding the hepatitis C virus life cycle paves the way for highly effective therapies. Troels K H Scheel, et al. Nat Med. 2013 Jul;19(7):837-849. PMC3984536, Figure 3

The HCV life cycle and points of intervention. Points of intervention in the HCV life cycle are marked with numbered circles, and types of inhibitors of the individual steps are indicated in the legend. Interaction of extracellular HCV LVPs (1) with cellular surface receptors initiates the entry process (2), which can also occur from direct cell-to-cell transmission. After pH-dependent fusion and uncoating, the incoming HCV genome is translated and the resulting polyprotein processed (bottom inset and , (3)). Replication takes place in ER-derived membrane spherules (membranous web, bottom right inset, (4)), the architecture of which remains to be fully defined. The spatiotemporal contribution of miR-122 binding to the HCV genome is not yet fully understood, and miR-122 presence is indicated with ‘?’. In the assembly and release process (top right inset, (5)), core protein is transferred from cLDs to form nucleocapsids that, assisted by NS5A, are loaded with RNA. Replicase proteins supposedly bind HCV RNA during transfer from replication to packaging, the intracellular sites of which might converge. It is not clear whether the RNA is transiently located on the cLD. The p7, NS2 and NS3-NS4A proteins are also involved in coordination of assembly. HCV virion morphogenesis is coupled to the VLDL pathway, and particles are produced as LVPs. Particles released from cell culture have less ApoB association and resemble the ApoB-deficient particle illustrated. LVPs also associate with ApoC, which for simplicity is not shown here. EphA2, ephrin receptor type A2; GAG, glycosaminoglycans; PL, phospholipids; TG, triglycerides. In the translation inset, NS5A is shown as a dimer, though several other HCV proteins also form homo- or heterodimers or oligomers. For comprehensive discussion and illustration of HCV assembly and release and of membrane-associated HCV protein structures, see ,, respectively.

Text mining of the figure suggests these Homo sapiens genes: APOE, EPHA2, EGF, EGFR, LDLR, APOB, CD81, TG, CLDN1, OCLN, NPC1L1, MIR122, LZTR1, DGAT1
